γ-butyrobetaine degradation III

Organisms with evidence: Escherichia coli str. K-12 substr. MG1655
Source: MetaCyc
The source copy stores no step order; order and directions below are inferred from shared metabolites.

Reaction steps:
1. γ-butyrobetaine + coenzyme A + ATP => γ-butyrobetainyl-CoA + ADP + phosphate (EC 6.2.1.-; RXN-22884)
   enzyme: gamma-butyrobetainyl CoA synthetase, gene not recorded
2. γ-butyrobetainyl-CoA + FAD + H+ => crotonobetainyl-CoA + FADH2 (EC 1.3.8.-; RXN-22885)
   enzyme: gamma-butyrobetainyl-CoA dehydrogenase, gene not recorded
3. H2O + crotonobetainyl-CoA <=> L-carnitinyl-CoA (EC 4.2.1.149; CARNDETRU-RXN)
   enzyme: crotonobetainyl-CoA hydratase [Escherichia coli], encoded by caiD (b0036); located in cytosol
4. L-carnitinyl-CoA + H2O => L-carnitine + coenzyme A + H+ (EC 3.1.2.-; RXN-22886)
   enzyme: (R)-carnityl-CoA thioesterase, gene not recorded

Genes (1): caiD

Identifier: PWY-8339
Synonyms: γ-butyrobetaine degradation III
Pathway class: γ-butyrobetaine degradation
Expected taxonomic range: Bacteria
